Regulon: LldR regulon
Organism: Azospirillum sp. B510
Source: RegPrecise 3
Regulator type: Transcription factor
Regulation mode: repressor
Size: 6 genes in 2 operons
Method: comparative genomics reconstruction; positions are relative to the first gene's start codon
Biological process: Lactate utilization
Effector: L-lactate
Regulator family: GntR/Others
Regulator locus tag: AZL_e03820
Regulog: LldR - Rhodospirillales

Regulated operons:
- lldP-dld-lldE-lldF-lldG. Site: CTGGTAAAATAATTTATCCAA at -333 (score 5.2). Genes: lldP (AZL_e03830): L-lactate permease; dld (AZL_e03840): D-lactate dehydrogenase; lldE (AZL_e03850): L-lactate dehydrogenase, Fe-S oxidoreductase subunit LldE; lldF (AZL_e03860): L-lactate dehydrogenase, Iron-sulfur cluster-binding subunit LldF; lldG (AZL_e03870): L-lactate dehydrogenase, subunit LldG.
- lldR. Site: TTGGATAAATTATTTTACCAG at -194 (score 5.1). Genes: lldR (AZL_e03820): Lactate-responsive regulator LldR, GntR family.
